EC 2.5.1.74: 1,4-dihydroxy-2-naphthoate polyprenyltransferase

Reaction catalysed:
- an all-trans-polyprenyl diphosphate + 1,4-dihydroxy-2-naphthoate + H(+) = a 2-demethylmenaquinol + CO2 + diphosphate
Comments:
- This enzyme catalyzes a step in the synthesis of menaquinone, in which the prenyl chain synthesized by polyprenyl diphosphate synthase is transferred to 1,4-dihydroxy-2-naphthoate (DHNA).
- The bacterial enzyme is an inner membrane protein, with the C-terminus located in the periplasm.
- It is highly specific for DHNA but not for a specific length of the prenyl chain.
Class: Transferases (EC 2.-.-.-) > Transferring alkyl or aryl groups, other than methyl groups (EC 2.5.-.-) > Transferring alkyl or aryl groups, other than methyl groups (EC 2.5.1.-)
Rhea reactions: an all-trans-polyprenyl diphosphate + 1,4-dihydroxy-2-naphthoate + H(+) = a 2-demethylmenaquinol + CO2 + diphosphate (RHEA:26478); all-trans-octaprenyl diphosphate + 1,4-dihydroxy-2-naphthoate + H(+) = 2-demethylmenaquinol-8 + CO2 + diphosphate (RHEA:30099); all-trans-heptaprenyl diphosphate + 1,4-dihydroxy-2-naphthoate + H(+) = 2-demethylmenaquinol-7 + CO2 + diphosphate (RHEA:33211); 1,4-dihydroxy-2-naphthoate + all-trans-hexaprenyl diphosphate + H(+) = 2-demethylmenaquinol-6 + CO2 + diphosphate (RHEA:44800); all-trans-nonaprenyl diphosphate + 1,4-dihydroxy-2-naphthoate + H(+) = 2-demethylmenaquinol-9 + CO2 + diphosphate (RHEA:44804); all-trans-decaprenyl diphosphate + 1,4-dihydroxy-2-naphthoate + H(+) = 2-demethylmenaquinol-10 + CO2 + diphosphate (RHEA:44808); all-trans-undecaprenyl diphosphate + 1,4-dihydroxy-2-naphthoate + H(+) = 2-demethylmenaquinol-11 + CO2 + diphosphate (RHEA:44812); all-trans-dodecaprenyl diphosphate + 1,4-dihydroxy-2-naphthoate + H(+) = 2-demethylmenaquinol-12 + CO2 + diphosphate (RHEA:44816); all-trans-tridecaprenyl diphosphate + 1,4-dihydroxy-2-naphthoate + H(+) = 2-demethylmenaquinol-13 + CO2 + diphosphate (RHEA:44820)
Cofactors recorded on its proteins: Mg(2+) (1)
Pathways recorded on its proteins:
- Quinol/quinone metabolism; menaquinone biosynthesis; menaquinol from 1,4-dihydroxy-2-naphthoate (7)

Swiss-Prot proteins (7 in 7 organisms):
- Bacillus subtilis (strain 168): menA (P39582)
- Escherichia coli (strain K12): menA (P32166)
- Haemophilus influenzae (strain ATCC 51907 / DSM 11121 / KW20 / Rd): menA (P44739)
- Mycobacterium bovis (strain ATCC BAA-935 / AF2122/97): menA (P65651)
- Mycobacterium leprae (strain TN): menA (O07134)
- Mycobacterium tuberculosis (strain ATCC 25618 / H37Rv): menA (P9WIP3)
- Mycobacterium tuberculosis (strain CDC 1551 / Oshkosh): menA (P9WIP2)
